Gluconeogenesis in Alteromonas mediterranea (strain DSM 17117 / CIP 110805 / LMG 28347 / Deep ecotype)

Class: Carbohydrate biosynthesis

Member: Fructose-1,6-bisphosphatase class 1, gene fbp (MADE_1001055), UniProt B4S2E8, EC 3.1.3.11
  beta-D-fructose 1,6-bisphosphate + H2O = beta-D-fructose 6-phosphate + phosphate [RHEA:11064]
  Cofactors: Mg(2+)
  Location: Cytoplasm
  Evidence for the pathway: by sequence model
Member: Glucose-6-phosphate isomerase, gene pgi (MADE_1015455), UniProt B4RX41, EC 5.3.1.9
  alpha-D-glucose 6-phosphate = beta-D-fructose 6-phosphate [RHEA:11816]
  Location: Cytoplasm
  Function: Catalyzes the reversible isomerization of glucose-6-phosphate to fructose-6-phosphate.
  Evidence for the pathway: by sequence model
